Cobamide de novo Biosynthesis (MetaCyc pathway class)

ModelSEED biochemistry holds 97 reactions in this class.

Broader classes: Cobamide Biosynthesis; Vitamin Biosynthesis; Cofactor, Prosthetic Group, Electron Carrier, and Vitamin Biosynthesis

Narrower classes: 5,6-Dimethylbenzimidazole Biosynthesis; Adenosylcobalamin de novo Biosynthesis; Adenosylcobamide Biosynthesis; Aminopropanol Phosphate Biosynthesis; cob(II)yrinate a,c-diamide biosynthesis

Pathways whose reactions all fall in this class (21):
- 2-methyladeninyl adenosylcobamide biosynthesis from adenosylcobinamide-GDP (3 reactions)
- 4-methylphenyl adenosylcobamide biosynthesis from adenosylcobinamide-GDP (3 reactions)
- 5,6-dimethylbenzimidazole biosynthesis I (aerobic) (6 reactions)
- 5,6-dimethylbenzimidazole biosynthesis II (anaerobic) (4 reactions)
- 5-hydroxybenzimidazolyl adenosylcobamide biosynthesis from adenosylcobinamide-GDP (3 reactions)
- 5-methoxy-6-methylbenzimidazolyl adenosylcobamide biosynthesis from adenosylcobinamide-GDP (3 reactions)
- 5-methoxybenzimidazolyl adenosylcobamide biosynthesis from adenosylcobinamide-GDP (3 reactions)
- 5-methylbenzimidazolyl adenosylcobamide biosynthesis from adenosylcobinamide-GDP (3 reactions)
- adeninyl adenosylcobamide biosynthesis from adenosylcobinamide-GDP (3 reactions)
- adenosylcobalamin biosynthesis from adenosylcobinamide-GDP I (3 reactions)
- adenosylcobalamin biosynthesis from adenosylcobinamide-GDP II (4 reactions)
- adenosylcobalamin biosynthesis I (anaerobic) (48 reactions)
- adenosylcobalamin biosynthesis II (aerobic) (40 reactions)
- adenosylcobinamide-GDP biosynthesis from cobyrinate a,c-diamide (8 reactions)
- aminopropanol phosphate biosynthesis I (2 reactions)
- aminopropanol phosphate biosynthesis II (5 reactions)
- benzimidazolyl adenosylcobamide biosynthesis from adenosylcobinamide-GDP (3 reactions)
- cob(II)yrinate a,c-diamide biosynthesis I (early cobalt insertion) (21 reactions)
- cob(II)yrinate a,c-diamide biosynthesis II (late cobalt incorporation) (13 reactions)
- phenyl adenosylcobamide biosynthesis from adenosylcobinamide-GDP (3 reactions)
- tetrapyrrole biosynthesis I (from glutamate) (8 reactions)